RMI 12330A
Rattus norvegicus, Comparative Toxicogenomics Database, MeSH C014925

Interactions in context:
- RMI 12330A inhibits the reaction [Taurolithocholic Acid results in decreased activity of and affects the localization of ABCC2 protein] (PMID 31300867)
- RMI 12330A inhibits the reaction [Taurolithocholic Acid results in increased phosphorylation of AKT1 protein] (PMID 31300867)
- RMI 12330A inhibits the reaction [Taurolithocholic Acid results in increased activity of PRKACA protein] (PMID 31300867)

Effects on cell and tissue processes:
- RMI 12330A inhibits the reaction [Morphine results in increased chemical synaptic transmission], in Raphe Nuclei, Neurons (PMID 15813995)
- RMI 12330A inhibits the reaction [rutecarpine results in increased transepithelial chloride transport], in Colon, Intestinal Mucosa (PMID 18187619)
